Malonyl-CoA biosynthesis in Gracilaria tenuistipitata var. liui (Red alga)

Class: Lipid metabolism

Sub-pathway: malonyl-CoA from acetyl-CoA
Step 1 of 1: Acetyl-coenzyme A carboxylase carboxyl transferase subunit alpha, gene accA (Grc000181), UniProt Q6B8M3, EC 2.1.3.15
  N(6)-carboxybiotinyl-L-lysyl-[protein] + acetyl-CoA = N(6)-biotinyl-L-lysyl-[protein] + malonyl-CoA [RHEA:54728]
  Location: Plastid, chloroplast
  Function: Component of the acetyl coenzyme A carboxylase (ACC) complex. First, biotin carboxylase catalyzes the carboxylation of biotin on its carrier protein (BCCP) and then the CO(2) group is transferred by the carboxyltransferase to acetyl-CoA to form malonyl-CoA.
  Evidence for the pathway: by sequence model
